Isopimaric acid biosynthesis and localization of the participating enzymes
Heterologous expression of the isopimaric acid pathway in Nicotiana benthamiana and the effect of N-terminal modifications of the involved cytochrome P450 enzyme. Thiyagarajan Gnanasekaran, et al. J Biol Eng. 2015;9:24. PMC4688937, F1

Isopimaric acid biosynthesis and localization of the participating enzymes. a Biosynthetic pathway of isopimaric acid from GGPP. The five enzymatic steps are catalyzed by diTPS-ISO and CYP720B4. b Schematic representation of the localization of the enzymes involved in the isopimaric acid pathway. DiTPS-ISO is located in the chloroplast, where it cyclizes GGPP to isopimaradiene, which is subsequently oxygenated by CYP720B4 in the ER. The electrons required by the CYP720B4 (CYP) are provided by a P450 oxido-reductase (POR) by oxidizing NADPH. The generic redox cofactor of the chloroplast ferredoxin (FD) is also indicated
